Organism: Clostridium bartlettii DSM 16795
Source: RegPrecise 3
Regulator type: RNA regulatory element
Size: 1 genes in 1 operons
Method: comparative genomics reconstruction; positions are relative to the first gene's start codon

Regulated operons:
Operon alaS
  Element: TTTAAATACAATGAA... at -285 (score 131.1)
  alaS (CLOBAR_02185): Alanyl-tRNA synthetase (EC 6.1.1.7)

Regulon: T-box(Ala) regulon
Biological process: Amino acid metabolism
Effector: Ala-tRNA
Regulator family: RF00230
Regulog: T-box(Ala) - Clostridiaceae
